Regulator: zolmitriptan
Type: chemical
Organism: Homo sapiens
Identifier: CHEBI:10124

Targets:
zolmitriptan (chemical) up-regulates the activity of HTR1D by chemical activation. PMID 10193663